Hierarchy: Enzymes (part 27 of 31)
KEGG BRITE hierarchy ko01000

[4. Lyases]
    4.2.2.27 pectin monosaccharide-lyase
    4.2.2.28 alpha-L-rhamnosyl-(1->4)-D-glucuronate lyase
      K26349 FORHAM; alpha-L-rhamnosyl-(1->4)-beta-D-glucuronate lyase [EC:4.2.2.28]
    4.2.2.29 peptidoglycan lytic transglycosylase
      K03642 rlpA; peptidoglycan lytic transglycosylase [EC:4.2.2.29]
      K06381 spoIID; stage II sporulation protein D (peptidoglycan lytic transglycosylase) [EC:4.2.2.29]
      K07082 mltG; peptidoglycan lytic transglycosylase G [EC:4.2.2.29]
      K08304 mltA; peptidoglycan lytic transglycosylase A [EC:4.2.2.29]
      K08305 mltB; peptidoglycan lytic transglycosylase B [EC:4.2.2.29]
      K08306 mltC; peptidoglycan lytic transglycosylase C [EC:4.2.2.29]
      K08307 mltD, dniR; peptidoglycan lytic transglycosylase D [EC:4.2.2.29]
      K08308 mltE, emtA; peptidoglycan lytic transglycosylase E [EC:4.2.2.29]
      K08309 slt; peptidoglycan lytic transglycosylase [EC:4.2.2.29]
      K18691 mltF; peptidoglycan lytic transglycosylase F [EC:4.2.2.29]
      K27245 sleB; peptidoglycan lytic transglycosylase [EC:4.2.2.29]
    4.2.2.30 inulin endo fructotransferase (reducing-end-DFA-III-forming)
      K06036 K06036; inulin endo fructotransferase large subunit [EC:4.2.2.30]
      K28718 K28718; inulin endo fructotransferase small subunit [EC:4.2.2.30]
  4.2.3 Acting on phosphates
    4.2.3.1 threonine synthase
      K01733 thrC; threonine synthase [EC:4.2.3.1]
    4.2.3.2 ethanolamine-phosphate phospho-lyase
      K14286 AGXT2L1, ETNPPL; ethanolamine-phosphate phospho-lyase [EC:4.2.3.2]
    4.2.3.3 methylglyoxal synthase
      K01734 mgsA; methylglyoxal synthase [EC:4.2.3.3]
    4.2.3.4 3-dehydroquinate synthase
      K01735 aroB; 3-dehydroquinate synthase [EC:4.2.3.4]
      K13829 aroKB; shikimate kinase / 3-dehydroquinate synthase [EC:2.7.1.71 4.2.3.4]
      K13830 ARO1; pentafunctional AROM polypeptide [EC:4.2.3.4 4.2.1.10 1.1.1.25 2.7.1.71 2.5.1.19]
    4.2.3.5 chorismate synthase
      K01736 aroC; chorismate synthase [EC:4.2.3.5]
    4.2.3.6 trichodiene synthase
      K12249 TRI5; trichodiene synthase [EC:4.2.3.6]
    4.2.3.7 pentalenene synthase
      K12250 ptlA; pentalenene synthase [EC:4.2.3.7]
    4.2.3.8 casbene synthase
      K12929 E4.2.3.8; casbene synthase [EC:4.2.3.8]
    4.2.3.9 aristolochene synthase
      K14180 ARI1; aristolochene synthase [EC:4.2.3.9]
    4.2.3.10 (-)-endo-fenchol synthase
      K15097 E4.2.3.10; (-)-endo-fenchol synthase [EC:4.2.3.10]
    4.2.3.11 sabinene-hydrate synthase
    4.2.3.12 6-pyruvoyltetrahydropterin synthase
      K01737 queD, ptpS, PTS; 6-pyruvoyltetrahydropterin/6-carboxytetrahydropterin synthase [EC:4.2.3.12 4.1.2.50]
      K22101 PTPS; dihydroneopterin triphosphate aldolase (PTPS-III) / 6-pyruvoyltetrahydropterin synthase [EC:4.1.2.60 4.2.3.12]
    4.2.3.13 (+)-delta-cadinene synthase
      K14183 CDN1; (+)-delta-cadinene synthase [EC:4.2.3.13]
      K22065 TPS1; alpha-copaene/(+)-delta-cadinene synthase [EC:4.2.3.133 4.2.3.13]
    4.2.3.15 myrcene synthase
      K12467 E4.2.3.15; myrcene/ocimene synthase [EC:4.2.3.15]
      K21925 TPS3; (-)-camphene/tricyclene/(4S)-limonene/myrcene synthase [EC:4.2.3.117 4.2.3.105 4.2.3.16 4.2.3.15]
    4.2.3.16 (4S)-limonene synthase
      K15088 E4.2.3.16; (4S)-limonene synthase [EC:4.2.3.16]
      K21925 TPS3; (-)-camphene/tricyclene/(4S)-limonene/myrcene synthase [EC:4.2.3.117 4.2.3.105 4.2.3.16 4.2.3.15]
      K21926 TPS1; (+)-alpha-terpineol/(4S)-limonene synthase [EC:4.2.3.112 4.2.3.16]
    4.2.3.17 taxadiene synthase
      K12921 TDC1; taxadiene synthase [EC:4.2.3.17]
    4.2.3.18 abieta-7,13-diene synthase
      K12927 AG22; abietadiene/neoabietadiene/copalyl diphosphate synthase [EC:4.2.3.18 4.2.3.132 5.5.1.12]
    4.2.3.19 ent-kaurene synthase
      K04121 E4.2.3.19; ent-kaurene synthase [EC:4.2.3.19]
      K20657 CPS-KS; ent-copalyl diphosphate/ent-kaurene synthase [EC:5.5.1.13 4.2.3.19]
      K27636 CPS-KS; ent-copalyl diphosphate/ent-kaurene/ent-beyerene synthase [EC:5.5.1.13 4.2.3.19 4.2.3.229]
    4.2.3.20 (R)-limonene synthase
      K15096 E4.2.3.20; (R)-limonene synthase [EC:4.2.3.20]
    4.2.3.21 vetispiradiene synthase
      K14182 HVS; vetispiradiene synthase [EC:4.2.3.21]
    4.2.3.22 germacradienol synthase
      K10187 cyc2; germacradienol/geosmin synthase [EC:4.2.3.22 4.2.3.75 4.1.99.16]
    4.2.3.23 germacrene-A synthase
      K14179 GAS; germacrene-A synthase [EC:4.2.3.23]
      K21927 COP3; alpha-muurolene/germacrene-A/gamma-muurolene/(+)-delta-cadinol synthase [EC:4.2.3.125 4.2.3.23 4.2.3.126 4.2.3.212]
    4.2.3.24 amorpha-4,11-diene synthase
      K14178 AMS1; amorpha-4,11-diene synthase [EC:4.2.3.24]
    4.2.3.25 S-linalool synthase
      K15086 TPS14; (3S)-linalool synthase [EC:4.2.3.25]
      K22049 LIS; S-linalool synthase [EC:4.2.3.25]
    4.2.3.26 R-linalool synthase
      K15087 E4.2.3.26; (3R)-linalool synthase [EC:4.2.3.26]
    4.2.3.27 isoprene synthase
      K12742 ispS; isoprene synthase [EC:4.2.3.27]
    4.2.3.28 ent-cassa-12,15-diene synthase
      K14036 KSL7, DTC1; ent-cassa-12,15-diene synthase [EC:4.2.3.28]
    4.2.3.29 ent-sandaracopimaradiene synthase
      K14037 KSL10; ent-sandaracopimaradiene/labdatriene synthase [EC:4.2.3.29 4.2.3.99]
    4.2.3.30 ent-pimara-8(14),15-diene synthase
      K14038 KSL5; ent-pimara-8(14),15-diene synthase [EC:4.2.3.30]
    4.2.3.31 ent-pimara-9(11),15-diene synthase
      K22052 E4.2.3.31; ent-pimara-9(11),15-diene synthase [EC:4.2.3.31]
    4.2.3.32 levopimaradiene synthase
      K14041 TPS-LAS, LPS; levopimaradiene/copalyl diphosphate synthase [EC:4.2.3.32 5.5.1.12]
      K19571 LPS; levopimaradiene/neoabietadiene/copalyl diphosphate synthase [EC:4.2.3.32 4.2.3.132 5.5.1.12]
    4.2.3.33 stemar-13-ene synthase
      K14044 KSL8, DTC2; stemar-13-ene synthase [EC:4.2.3.33]
    4.2.3.34 stemod-13(17)-ene synthase
      K14045 KSL11; stemod-13(17)-ene synthase [EC:4.2.3.34]
    4.2.3.35 syn-pimara-7,15-diene synthase
      K14046 KSL4, DTS2; syn-pimara-7,15-diene synthase [EC:4.2.3.35]
    4.2.3.36 terpentetriene synthase
      K19834 cyc2; terpentetriene synthase [EC:4.2.3.36]
    4.2.3.37 epi-isozizaene synthase
      K10156 eizS; epi-isozizaene synthase [EC:4.2.3.37]
    4.2.3.38 alpha-bisabolene synthase
      K14177 E4.2.3.38; alpha-bisabolene synthase [EC:4.2.3.38]
    4.2.3.39 epi-cedrol synthase
      K14176 ECS1; epi-cedrol synthase [EC:4.2.3.39]
    4.2.3.40 (Z)-gamma-bisabolene synthase
      K15795 TPS12_13; (Z)-gamma-bisabolene synthase [EC:4.2.3.40]
    4.2.3.41 elisabethatriene synthase
    4.2.3.42 aphidicolan-16beta-ol synthase
      K12928 K12928, ACS; aphidicolan-16beta-ol synthase/syn-copalyl-diphosphate synthase [EC:4.2.3.42 5.5.1.14]
    4.2.3.43 fusicocca-2,10(14)-diene synthase
      K14047 PADC4; fusicocca-2,10(14)-diene synthase [EC:4.2.3.43]
    4.2.3.44 isopimara-7,15-diene synthase
      K14042 TPS-ISO; isopimara-7,15-diene synthase /copalyl diphosphate synthase [EC:4.2.3.44 5.5.1.12]
    4.2.3.45 phyllocladan-16alpha-ol synthase
      K20514 DC1; phyllocladan-16alpha-ol/copalyl diphosphate synthase [EC:4.2.3.45 5.5.1.12]
    4.2.3.46 alpha-farnesene synthase
      K14173 AFS1; alpha-farnesene synthase [EC:4.2.3.46]
    4.2.3.47 beta-farnesene synthase
      K12645 CYP170A; epi-isozizaene 5-monooxygenase / beta-farnesene synthase [EC:1.14.15.39 4.2.3.47]
      K14174 TPS10; beta-farnesene/exo-alpha-bergamotene synthase [EC:4.2.3.47 4.2.3.81]
      K15793 K15793; acyclic sesquiterpene synthase [EC:4.2.3.49 4.2.3.47 3.1.7.6]
      K22064 CJFS; beta-farnesene synthase [EC:4.2.3.47]
    4.2.3.48 (3S,6E)-nerolidol synthase
      K14175 NES1; (3S,6E)-nerolidol synthase [EC:4.2.3.48]
    4.2.3.49 (3R,6E)-nerolidol synthase
      K15793 K15793; acyclic sesquiterpene synthase [EC:4.2.3.49 4.2.3.47 3.1.7.6]
    4.2.3.50 (+)-alpha-santalene synthase [(2Z,6Z)-farnesyl diphosphate cyclizing]
      K15798 SBS; santalene and bergamotene synthase [EC:4.2.3.50 4.2.3.53 4.2.3.54]
    4.2.3.51 beta-phellandrene synthase (neryl-diphosphate-cyclizing)
      K18116 E4.2.3.51, PHS1; beta-phellandrene synthase (neryl-diphosphate-cyclizing) [EC:4.2.3.51]
    4.2.3.52 (4S)-beta-phellandrene synthase (geranyl-diphosphate-cyclizing)
      K22053 AG8; (4S)-beta-phellandrene synthase (geranyl-diphosphate-cyclizing) [EC:4.2.3.52]
    4.2.3.53 (+)-endo-beta-bergamotene synthase [(2Z,6Z)-farnesyl diphosphate cyclizing]
      K15798 SBS; santalene and bergamotene synthase [EC:4.2.3.50 4.2.3.53 4.2.3.54]
    4.2.3.54 (-)-endo-alpha-bergamotene synthase [(2Z,6Z)-farnesyl diphosphate cyclizing]
      K15798 SBS; santalene and bergamotene synthase [EC:4.2.3.50 4.2.3.53 4.2.3.54]
    4.2.3.55 (S)-beta-bisabolene synthase
      K15794 E4.2.3.55; (S)-beta-bisabolene synthase [EC:4.2.3.55]
    4.2.3.56 gamma-humulene synthase
      K14186 AG5; gamma-humulene synthase [EC:4.2.3.56]
    4.2.3.57 (-)-beta-caryophyllene synthase
      K14184 TPS21; alpha-humulene/beta-caryophyllene synthase [EC:4.2.3.104 4.2.3.57]
      K15808 QHS1; beta-caryophyllene synthase [EC:4.2.3.57]
    4.2.3.58 longifolene synthase
      K14185 TPS-LON; longifolene/alpha-longipinene synthase [EC:4.2.3.58 4.2.3.80]
    4.2.3.59 (E)-gamma-bisabolene synthase
      K15796 TPS3; (E)-gamma-bisabolene synthase [EC:4.2.3.59]
    4.2.3.60 germacrene C synthase
      K15802 SSTLE1; germacrene C synthase [EC:4.2.3.60]
    4.2.3.61 5-epiaristolochene synthase
      K15804 EAS; 5-epiaristolochene/(+)-2-epi-prezizaene/(-)-alpha-cedrene synthase [EC:4.2.3.61 4.2.3.226 4.2.3.227]
    4.2.3.62 (-)-gamma-cadinene synthase [(2Z,6E)-farnesyl diphosphate cyclizing]
    4.2.3.63 (+)-cubenene synthase
    4.2.3.64 (+)-epicubenol synthase
    4.2.3.65 zingiberene synthase
      K22054 ZIS; zingiberene synthase [EC:4.2.3.65]
    4.2.3.66 beta-selinene cyclase
    4.2.3.67 cis-muuroladiene synthase
      K15809 MXPSS1; cis-muuroladiene synthase [EC:4.2.3.67]
    4.2.3.68 beta-eudesmol synthase
      K22055 ZSS2; beta/10-epi-gamma/alpha-eudesmol synthase [EC:4.2.3.68 4.2.3.84 4.2.3.85]
    4.2.3.69 (+)-alpha-barbatene synthase
      K15799 BS, TPS11; (+)-alpha-barbatene/beta-chamigrene/thujopsene synthase [EC:4.2.3.69 4.2.3.78 4.2.3.79]
    4.2.3.70 patchoulol synthase
      K15807 TPS177; patchoulol/alpha-guaiene/delta-guaiene synthase [EC:4.2.3.70 4.2.3.87 4.2.3.93]
    4.2.3.71 (E,E)-germacrene B synthase
      K15801 SSTLH1; (E,E)-germacrene B synthase [EC:4.2.3.71]
    4.2.3.72 alpha-gurjunene synthase
    4.2.3.73 valencene synthase
      K14181 TPS1; valencene/7-epi-alpha-selinene synthase [EC:4.2.3.73 4.2.3.86]
    4.2.3.74 presilphiperfolanol synthase
      K22056 BOT2; presilphiperfolanol synthase [EC:4.2.3.74]
    4.2.3.75 (-)-germacrene D synthase
      K10187 cyc2; germacradienol/geosmin synthase [EC:4.2.3.22 4.2.3.75 4.1.99.16]
      K15803 GERD; (-)-germacrene D synthase [EC:4.2.3.75]
    4.2.3.76 (+)-delta-selinene synthase
      K15806 AG4; (+)-delta-selinene synthase [EC:4.2.3.76]
    4.2.3.77 (+)-germacrene D synthase
      K22057 E4.2.3.77; (+)-germacrene D synthase [EC:4.2.3.77]
    4.2.3.78 beta-chamigrene synthase
      K15799 BS, TPS11; (+)-alpha-barbatene/beta-chamigrene/thujopsene synthase [EC:4.2.3.69 4.2.3.78 4.2.3.79]
    4.2.3.79 thujopsene synthase
      K15799 BS, TPS11; (+)-alpha-barbatene/beta-chamigrene/thujopsene synthase [EC:4.2.3.69 4.2.3.78 4.2.3.79]
    4.2.3.80 alpha-longipinene synthase
      K14185 TPS-LON; longifolene/alpha-longipinene synthase [EC:4.2.3.58 4.2.3.80]
    4.2.3.81 exo-alpha-bergamotene synthase
      K14174 TPS10; beta-farnesene/exo-alpha-bergamotene synthase [EC:4.2.3.47 4.2.3.81]
      K22034 BERS; exo-alpha-bergamotene synthase [EC:4.2.3.81]
    4.2.3.82 alpha-santalene synthase
      K22035 K22035; alpha/beta-santalene synthase [EC:4.2.3.82 4.2.3.83]
    4.2.3.83 beta-santalene synthase
      K22035 K22035; alpha/beta-santalene synthase [EC:4.2.3.82 4.2.3.83]
    4.2.3.84 10-epi-gamma-eudesmol synthase
      K22055 ZSS2; beta/10-epi-gamma/alpha-eudesmol synthase [EC:4.2.3.68 4.2.3.84 4.2.3.85]
    4.2.3.85 alpha-eudesmol synthase
      K22055 ZSS2; beta/10-epi-gamma/alpha-eudesmol synthase [EC:4.2.3.68 4.2.3.84 4.2.3.85]
    4.2.3.86 7-epi-alpha-selinene synthase
      K14181 TPS1; valencene/7-epi-alpha-selinene synthase [EC:4.2.3.73 4.2.3.86]
    4.2.3.87 alpha-guaiene synthase
      K15807 TPS177; patchoulol/alpha-guaiene/delta-guaiene synthase [EC:4.2.3.70 4.2.3.87 4.2.3.93]
      K22036 C2_3_4; alpha/delta-guaiene synthase [EC:4.2.3.87 4.2.3.93]
    4.2.3.88 viridiflorene synthase
      K18117 TPS31; viridiflorene synthase [EC:4.2.3.88]
    4.2.3.89 (+)-beta-caryophyllene synthase
      K18111 gcoA; (+)-beta-caryophyllene/(+)-caryolan-1-ol synthase [EC:4.2.3.89 4.2.1.138]
    4.2.3.90 5-epi-alpha-selinene synthase
      K18109 np1; 5-epi-alpha-selinene synthase [EC:4.2.3.90]
    4.2.3.91 cubebol synthase
      K22058 COP4; cubebol/beta-copaene/beta-cubebene/(+)-sativene synthase [EC:4.2.3.91 4.2.3.127 4.2.3.128 4.2.3.129]
    4.2.3.92 (+)-gamma-cadinene synthase
      K22059 CDS; (+)-gamma-cadinene synthase [EC:4.2.3.92]
    4.2.3.93 delta-guaiene synthase
      K15807 TPS177; patchoulol/alpha-guaiene/delta-guaiene synthase [EC:4.2.3.70 4.2.3.87 4.2.3.93]
      K22036 C2_3_4; alpha/delta-guaiene synthase [EC:4.2.3.87 4.2.3.93]
    4.2.3.94 gamma-curcumene synthase
      K21933 TPSA; gamma-curcumene synthase [EC:4.2.3.94]
    4.2.3.95 (-)-alpha-cuprenene synthase
      K22060 COP6; (-)-alpha-cuprenene synthase [EC:4.2.3.95]
    4.2.3.96 avermitilol synthase
      K18110 tpc1; avermitilol synthase [EC:4.2.3.96]
    4.2.3.97 (-)-delta-cadinene synthase
      K21978 E4.2.3.97; (-)-delta-cadinene synthase [EC:4.2.3.97]
    4.2.3.98 (+)-T-muurolol synthase
      K21979 E4.2.3.98; (+)-T-muurolol synthase [EC:4.2.3.98]
    4.2.3.99 labdatriene synthase
      K14037 KSL10; ent-sandaracopimaradiene/labdatriene synthase [EC:4.2.3.29 4.2.3.99]
    4.2.3.100 bicyclogermacrene synthase
      K21980 TPS4; bicyclogermacrene synthase [EC:4.2.3.100]
    4.2.3.101 7-epi-sesquithujene synthase
    4.2.3.102 sesquithujene synthase
    4.2.3.103 ent-isokaurene synthase
      K16082 KSL6; ent-isokaurene synthase [EC:4.2.3.103]
    4.2.3.104 alpha-humulene synthase
      K14184 TPS21; alpha-humulene/beta-caryophyllene synthase [EC:4.2.3.104 4.2.3.57]
    4.2.3.105 tricyclene synthase
      K21925 TPS3; (-)-camphene/tricyclene/(4S)-limonene/myrcene synthase [EC:4.2.3.117 4.2.3.105 4.2.3.16 4.2.3.15]
    4.2.3.106 (E)-beta-ocimene synthase
      K19968 TPS03; (E)-beta-ocimene synthase [EC:4.2.3.106]
    4.2.3.107 (+)-car-3-ene synthase
      K21938 3CAR; (+)-car-3-ene synthase [EC:4.2.3.107]
    4.2.3.108 1,8-cineole synthase
      K07385 TPS-Cin; 1,8-cineole synthase [EC:4.2.3.108]
    4.2.3.109 (-)-sabinene synthase
    4.2.3.110 (+)-sabinene synthase
      K21939 SS; (+)-sabinene/gamma-terpinene synthase [EC:4.2.3.110 4.2.3.114]
    4.2.3.111 (-)-alpha-terpineol synthase
      K18108 E4.2.3.111; (-)-alpha-terpineol synthase [EC:4.2.3.111]
    4.2.3.112 (+)-alpha-terpineol synthase
      K21926 TPS1; (+)-alpha-terpineol/(4S)-limonene synthase [EC:4.2.3.112 4.2.3.16]
    4.2.3.113 terpinolene synthase
      K21930 AG9; terpinolene synthase [EC:4.2.3.113]
    4.2.3.114 gamma-terpinene synthase
      K21931 E4.2.3.114; gamma-terpinene synthase [EC:4.2.3.114]
      K21939 SS; (+)-sabinene/gamma-terpinene synthase [EC:4.2.3.110 4.2.3.114]
    4.2.3.115 alpha-terpinene synthase
    4.2.3.116 (+)-camphene synthase
    4.2.3.117 (-)-camphene synthase
      K21925 TPS3; (-)-camphene/tricyclene/(4S)-limonene/myrcene synthase [EC:4.2.3.117 4.2.3.105 4.2.3.16 4.2.3.15]
      K22208 AG6; (-)-camphene synthase [EC:4.2.3.117]
    4.2.3.118 2-methylisoborneol synthase
      K16218 mibs; 2-methylisoborneol synthase [EC:4.2.3.118]
    4.2.3.119 (-)-alpha-pinene synthase
      K07384 AG3; (-)-alpha/(-)-beta-pinene synthase [EC:4.2.3.119 4.2.3.120]
    4.2.3.120 (-)-beta-pinene synthase
      K07384 AG3; (-)-alpha/(-)-beta-pinene synthase [EC:4.2.3.119 4.2.3.120]
      K22050 QH6; (-)-beta-pinene synthase [EC:4.2.3.120]
    4.2.3.121 (+)-alpha-pinene synthase
      K21981 PT30; (+)-alpha-pinene synthase [EC:4.2.3.121]
    4.2.3.122 (+)-beta-pinene synthase
    4.2.3.123 beta-sesquiphellandrene synthase
      K22061 TPS2; beta-sesquiphellandrene synthase [EC:4.2.3.123]
    4.2.3.124 2-deoxy-scyllo-inosose synthase
      K13546 btrC, neoC, kanC; 2-deoxy-scyllo-inosose synthase [EC:4.2.3.124]
    4.2.3.125 alpha-muurolene synthase
      K21927 COP3; alpha-muurolene/germacrene-A/gamma-muurolene/(+)-delta-cadinol synthase [EC:4.2.3.125 4.2.3.23 4.2.3.126 4.2.3.212]
    4.2.3.126 gamma-muurolene synthase
      K21927 COP3; alpha-muurolene/germacrene-A/gamma-muurolene/(+)-delta-cadinol synthase [EC:4.2.3.125 4.2.3.23 4.2.3.126 4.2.3.212]
    4.2.3.127 beta-copaene synthase
      K22058 COP4; cubebol/beta-copaene/beta-cubebene/(+)-sativene synthase [EC:4.2.3.91 4.2.3.127 4.2.3.128 4.2.3.129]
    4.2.3.128 beta-cubebene synthase
      K21982 MG25; beta-cubebene synthase [EC:4.2.3.128]
      K22058 COP4; cubebol/beta-copaene/beta-cubebene/(+)-sativene synthase [EC:4.2.3.91 4.2.3.127 4.2.3.128 4.2.3.129]
    4.2.3.129 (+)-sativene synthase
      K22058 COP4; cubebol/beta-copaene/beta-cubebene/(+)-sativene synthase [EC:4.2.3.91 4.2.3.127 4.2.3.128 4.2.3.129]
    4.2.3.130 tetraprenyl-beta-curcumene synthase
      K16188 ytpB; tetraprenyl-beta-curcumene synthase [EC:4.2.3.130]
    4.2.3.131 miltiradiene synthase
      K18113 MDS; miltiradiene synthase / copalyl diphosphate synthase [EC:4.2.3.131 5.5.1.12]
      K28988 KSL; miltiradiene synthase [EC:4.2.3.131]
    4.2.3.132 neoabietadiene synthase
      K12927 AG22; abietadiene/neoabietadiene/copalyl diphosphate synthase [EC:4.2.3.18 4.2.3.132 5.5.1.12]
      K19571 LPS; levopimaradiene/neoabietadiene/copalyl diphosphate synthase [EC:4.2.3.32 4.2.3.132 5.5.1.12]
    4.2.3.133 alpha-copaene synthase
      K22065 TPS1; alpha-copaene/(+)-delta-cadinene synthase [EC:4.2.3.133 4.2.3.13]
    4.2.3.134 5-phosphooxy-L-lysine phospho-lyase
      K18202 AGXT2L2; 5-phosphonooxy-L-lysine phospho-lyase [EC:4.2.3.134]
    4.2.3.135 Delta6-protoilludene synthase
      K22062 PRO1; Delta6-protoilludene synthase [EC:4.2.3.135]
    4.2.3.136 alpha-isocomene synthase
      K21983 TPS2; alpha-isocomene synthase [EC:4.2.3.136]
    4.2.3.137 (E)-2-epi-beta-caryophyllene synthase
      K18112 MTPSL26; (E)-2-epi-beta-caryophyllene synthase [EC:4.2.3.137]
    4.2.3.138 (+)-epi-alpha-bisabolol synthase
      K21984 TPS8; (+)-epi-alpha-bisabolol synthase [EC:4.2.3.138]
    4.2.3.139 valerena-4,7(11)-diene synthase
      K21985 TPS2; valerena-4,7(11)-diene synthase [EC:4.2.3.139]
    4.2.3.140 cis-abienol synthase
      K20517 ABS; cis-abienol synthase [EC:4.2.3.140]
      K20518 CAS; copal-8-ol diphosphate hydratase / cis-abienol synthase [EC:4.2.1.133 4.2.3.140]
    4.2.3.141 sclareol synthase
      K20519 SS; sclareol synthase [EC:4.2.3.141]
    4.2.3.142 7-epizingiberene synthase [(2Z,6Z)-farnesyl diphosphate cyclizing]
    4.2.3.143 kunzeaol synthase
      K21986 TPS2; kunzeaol synthase [EC:4.2.3.143]
    4.2.3.144 geranyllinalool synthase
      K17982 TPS04, GES; geranyllinalool synthase [EC:4.2.3.144]
    4.2.3.145 ophiobolin F synthase
      K18685 ACOS; ophiobolin F synthase [EC:4.2.3.145]
    4.2.3.146 cyclooctat-9-en-7-ol synthase
      K18686 cotB2; cyclooctat-9-en-7-ol synthase [EC:4.2.3.146]
    4.2.3.147 pimaradiene synthase
      K20515 PIM1; pimaradiene synthase [EC:4.2.3.147]
    4.2.3.148 cembrene C synthase
      K20504 dtcycA; cembrene C/nephthenol synthase [EC:4.2.3.148 4.2.3.149]
    4.2.3.149 nephthenol synthase
      K20504 dtcycA; cembrene C/nephthenol synthase [EC:4.2.3.148 4.2.3.149]
      K20505 dtcycB; nephthenol/cembrene A/pentamethylcyclopentadecatrienol synthase [EC:4.2.3.149 4.2.3.150 4.2.3.151]
    4.2.3.150 cembrene A synthase
      K20505 dtcycB; nephthenol/cembrene A/pentamethylcyclopentadecatrienol synthase [EC:4.2.3.149 4.2.3.150 4.2.3.151]
    4.2.3.151 pentamethylcyclopentadecatrienol synthase
      K20505 dtcycB; nephthenol/cembrene A/pentamethylcyclopentadecatrienol synthase [EC:4.2.3.149 4.2.3.150 4.2.3.151]
    4.2.3.152 2-epi-5-epi-valiolone synthase
      K19969 acbC, salQ, valA, cetA; 2-epi-5-epi-valiolone synthase [EC:4.2.3.152]
    4.2.3.153 (5-formylfuran-3-yl)methyl phosphate synthase
      K09733 mfnB; (5-formylfuran-3-yl)methyl phosphate synthase [EC:4.2.3.153]
    4.2.3.154 demethyl-4-deoxygadusol synthase
      K21342 nos2, anb2; demethyl-4-deoxygadusol synthase [EC:4.2.3.154]
    4.2.3.155 2-epi-valiolone synthase
    4.2.3.156 hydroxysqualene synthase
      K21679 hpnC; hydroxysqualene synthase [EC:4.2.3.156]
    4.2.3.157 (+)-isoafricanol synthase
      K23043 E4.2.3.157; (+)-isoafricanol synthase [EC:4.2.3.157]
    4.2.3.158 (-)-spiroviolene synthase
      K28676 E4.2.3.158; (-)-spiroviolene synthase [EC:4.2.3.158]
    4.2.3.159 tsukubadiene synthase
      K25134 E4.2.3.159; tsukubadiene synthase [EC:4.2.3.159]
    4.2.3.160 (2S,3R,6S,9S)-(-)-protoillud-7-ene synthase
      K23021 TPS6; (2S,3R,6S,9S)-(-)-protoillud-7-ene synthase [EC:4.2.3.160]
    4.2.3.161 (3S)-(+)-asterisca-2(9),6-diene synthase
      K23022 TPS2; (3S)-(+)-asterisca-2(9),6-diene synthase [EC:4.2.3.161]
    4.2.3.162 (-)-alpha-amorphene synthase
      K28675 E4.2.3.162; (-)-alpha-amorphene synthase [EC:4.2.3.162]
    4.2.3.163 (+)-corvol ether B synthase
      K23023 K23023; (+)-corvol ether B/A synthase [EC:4.2.3.163 4.2.3.171]
    4.2.3.164 (+)-eremophilene synthase
      K22978 STC3; (+)-eremophilene synthase [EC:4.2.3.164]
      K22979 geoA; (+)-eremophilene synthase [EC:4.2.3.164]
    4.2.3.165 (1R,4R,5S)-(-)-guaia-6,10(14)-diene synthase
    4.2.3.166 (+)-(1E,4E,6S,7R)-germacra-1(10),4-dien-6-ol synthase
      K23024 E4.2.3.166; (+)-(1E,4E,6S,7R)-germacra-1(10),4-dien-6-ol synthase [EC:4.2.3.166]
    4.2.3.167 dolabella-3,7-dien-18-ol synthase
    4.2.3.168 dolathalia-3,7,11-triene synthase
    4.2.3.169 7-epi-alpha-eudesmol synthase
      K28674 E4.2.3.169; 7-epi-alpha-eudesmol synthase [EC:4.2.3.169]
    4.2.3.170 4-epi-cubebol synthase
      K23030 E4.2.3.170; 4-epi-cubebol synthase [EC:4.2.3.170]
    4.2.3.171 (+)-corvol ether A synthase
      K23023 K23023; (+)-corvol ether B/A synthase [EC:4.2.3.163 4.2.3.171]
    4.2.3.172 10-epi-juneol synthase
    4.2.3.173 tau-cadinol synthase
      K28961 TPS7; tau-cadinol synthase [EC:4.2.3.173]
    4.2.3.174 (2E,6E)-hedycaryol synthase
      K23724 TPS1; (2E,6E)-hedycaryol/valerianol synthase [EC:4.2.3.174 4.2.3.204]
    4.2.3.175 10-epi-cubebol synthase
      K23031 E4.2.3.175; 10-epi-cubebol synthase [EC:4.2.3.175]
    4.2.3.176 sesterfisherol synthase
      K23032 E4.2.3.176; sesterfisherol synthase [EC:4.2.3.176]
    4.2.3.177 beta-thujene synthase
    4.2.3.178 stellata-2,6,19-triene synthase
      K27209 SS; stellata-2,6,19-triene synthase [EC:4.2.3.178]
    4.2.3.179 guaia-4,6-diene synthase
    4.2.3.180 pseudolaratriene synthase
    4.2.3.181 selina-4(15),7(11)-diene synthase
      K23044 sds; selina-4(15),7(11)-diene synthase [EC:4.2.3.181]
    4.2.3.182 pristinol synthase
      K23045 E4.2.3.182; pristinol synthase [EC:4.2.3.182]
    4.2.3.183 nezukol synthase
      K22945 TPS2; nezukol synthase [EC:4.2.3.183]
    4.2.3.184 5-hydroxy-alpha-gurjunene synthase
    4.2.3.185 ent-atiserene synthase
    4.2.3.186 ent-13-epi-manoyl oxide synthase
      K22947 KSL2; ent-13-epi-manoyl oxide synthase [EC:4.2.3.186]
    4.2.3.187 (2Z,6E)-hedycaryol synthase
      K23046 hcs; (2Z,6E)-hedycaryol synthase [EC:4.2.3.187]
    4.2.3.188 beta-geranylfarnesene synthase
    4.2.3.189 9,13-epoxylabd-14-ene synthase
    4.2.3.190 manoyl oxide synthase
    4.2.3.191 cycloaraneosene synthase
      K22542 SDNA; cycloaraneosene synthase [EC:4.2.3.191]
    4.2.3.192 labda-7,13(16),14-triene synthase
      K22929 E4.2.3.192; labda-7,13(16),14-triene synthase [EC:4.2.3.192]
    4.2.3.193 (12E)-labda-8(17),12,14-triene synthase
      K22930 cldD; (12E)-labda-8(17),12,14-triene synthase [EC:4.2.3.193]
    4.2.3.194 (-)-drimenol synthase
      K22967 TPS3; (-)-drimenol synthase [EC:4.2.3.194]
    4.2.3.195 rhizathalene A synthase
      K22467 TPS08; rhizathalene A synthase [EC:4.2.3.195]
    4.2.3.196 dolabradiene synthase
      K23171 KSL4; dolabradiene synthase [EC:4.2.3.196]
    4.2.3.197 eudesmane-5,11-diol synthase
      K23754 EDS; eudesmane-5,11-diol synthase [EC:4.2.3.197]
    4.2.3.198 alpha-selinene synthase
      K23172 TPS2, SES; alpha-selinene synthase [EC:4.2.3.198]
    4.2.3.199 (-)-5-epieremophilene synthase
      K23173 STPS; (-)-5-epieremophilene synthase [EC:4.2.3.199]
    4.2.3.200 beta-pinacene synthase
      K23174 PCS; beta-pinacene synthase [EC:4.2.3.200]
    4.2.3.201 hydropyrene synthase
      K23530 hps; hydropyrene/hydropyrenol/isoelisabethatriene synthase [EC:4.2.3.201 4.2.3.202 4.2.3.203]
    4.2.3.202 hydropyrenol synthase
      K23530 hps; hydropyrene/hydropyrenol/isoelisabethatriene synthase [EC:4.2.3.201 4.2.3.202 4.2.3.203]
    4.2.3.203 isoelisabethatriene synthase
      K23530 hps; hydropyrene/hydropyrenol/isoelisabethatriene synthase [EC:4.2.3.201 4.2.3.202 4.2.3.203]
    4.2.3.204 valerianol synthase
      K23724 TPS1; (2E,6E)-hedycaryol/valerianol synthase [EC:4.2.3.174 4.2.3.204]
    4.2.3.205 sodorifen synthase
      K23873 sodD; sodorifen synthase [EC:4.2.3.205]
    4.2.3.206 (-)-cyatha-3,12-diene synthase
      K26350 ERIG; (-)-cyatha-3,12-diene synthase [EC:4.2.3.206]
    4.2.3.207 neoverrucosan-5beta-ol synthase
      K26351 sapTC1; neoverrucosan-5beta-ol synthase [EC:4.2.3.207]
    4.2.3.208 verrucosan-2beta-ol synthase
      K26352 chlTC2; verrucosan-2beta-ol synthase [EC:4.2.3.208]
    4.2.3.209 (R)-axinyssene synthase
      K26353 cysTC2; (R)-axinyssene synthase [EC:4.2.3.209]
    4.2.3.210 lydicene synthase
      K26354 stlTC; lydicene synthase [EC:4.2.3.210]
    4.2.3.211 (+)-exo-beta-bergamotene synthase
      K22569 AF520; (+)-exo-beta-bergamotene synthase [EC:4.2.3.211]
    4.2.3.212 (+)-delta-cadinol synthase
      K21927 COP3; alpha-muurolene/germacrene-A/gamma-muurolene/(+)-delta-cadinol synthase [EC:4.2.3.125 4.2.3.23 4.2.3.126 4.2.3.212]
      K27202 CS; (+)-delta-cadinol synthase [EC:4.2.3.212]
    4.2.3.213 colleterpenol synthase
    4.2.3.214 dolasta-1(15),8-diene synthase
      K27203 DS; dolasta-1(15),8-diene / delta-araneosene synthase [EC:4.2.3.214 4.2.3.215]
    4.2.3.215 delta-araneosene synthase
      K27203 DS; dolasta-1(15),8-diene / delta-araneosene synthase [EC:4.2.3.214 4.2.3.215]
    4.2.3.216 somaliensene A synthase
      K27204 stsC; somaliensene A/B synthase [EC:4.2.3.216 4.2.3.217]
    4.2.3.217 somaliensene B synthase
      K27204 stsC; somaliensene A/B synthase [EC:4.2.3.216 4.2.3.217]
    4.2.3.218 variediene synthase
      K27205 VS; variediene synthase [EC:4.2.3.218]
    4.2.3.219 (2E)-alpha-cericerene synthase
    4.2.3.220 talaropentaene synthase
      K27606 K27606; hexaprenyl diphosphate synthase / talaropentaene synthase [EC:2.5.1.158 4.2.3.220]
    4.2.3.221 macrophomene synthase
      K27607 K27607; hexaprenyl diphosphate synthase / macrophomene synthase [EC:2.5.1.158 4.2.3.221]
    4.2.3.222 phomopsene synthase
      K27608 PS; phomopsene synthease [EC:4.2.3.222]
      K27609 E4.2.3.222; phomopsene synthease [EC:4.2.3.222]
    4.2.3.223 bonnadiene synthase
      K27610 bds; bonnadiene synthase [EC:4.2.3.223]
    4.2.3.224 allokutznerene synthase
    4.2.3.225 cattleyene synthase
      K27619 E4.2.3.225; cattleyene synthease [EC:4.2.3.225]
    4.2.3.226 (+)-2-epi-prezizaene synthase
      K15804 EAS; 5-epiaristolochene/(+)-2-epi-prezizaene/(-)-alpha-cedrene synthase [EC:4.2.3.61 4.2.3.226 4.2.3.227]
    4.2.3.227 (-)-alpha-cedrene synthase
      K15804 EAS; 5-epiaristolochene/(+)-2-epi-prezizaene/(-)-alpha-cedrene synthase [EC:4.2.3.61 4.2.3.226 4.2.3.227]
    4.2.3.228 (Z)-beta-ocimene synthase
      K27620 TPS13; (Z)-beta-ocimene synthase [EC:4.2.3.228]
    4.2.3.229 ent-beyerene synthase
      K27636 CPS-KS; ent-copalyl diphosphate/ent-kaurene/ent-beyerene synthase [EC:5.5.1.13 4.2.3.19 4.2.3.229]
      K27637 KSL2; ent-beyerene synthase [EC:4.2.3.229]
    4.2.3.230 2-deoxy-4-epi-scyllo-inosose synthase
      K28327 eboD; 2-deoxy-4-epi-scyllo-inosose synthase [EC:4.2.3.230]
  4.2.99 Other carbon-oxygen lyases
    4.2.99.12 carboxymethyloxysuccinate lyase
    4.2.99.18 DNA-(apurinic or apyrimidinic site) lyase
      K01741 E4.2.99.18; DNA-(apurinic or apyrimidinic site) lyase [EC:4.2.99.18]
      K03653 K03653; N-glycosylase/DNA lyase [EC:3.2.2.- 4.2.99.18]
      K03660 OGG1; N-glycosylase/DNA lyase [EC:3.2.2.- 4.2.99.18]
      K05522 nei; endonuclease VIII [EC:3.2.2.- 4.2.99.18]
      K10563 mutM, fpg; formamidopyrimidine-DNA glycosylase [EC:3.2.2.23 4.2.99.18]
      K10567 NEIL1; endonuclease VIII-like 1 [EC:3.2.2.- 4.2.99.18]
      K10568 NEIL2; endonuclease VIII-like 2 [EC:3.2.2.- 4.2.99.18]
      K10569 NEIL3; endonuclease VIII-like 3 [EC:3.2.2.- 4.2.99.18]
      K10765 ALKBH1; alkylated DNA repair protein alkB homolog 1 [EC:1.14.11.51 4.2.99.18 1.14.11.-]
      K10773 NTHL1, nth; endonuclease III [EC:3.2.2.- 4.2.99.18]
    4.2.99.20 2-succinyl-6-hydroxy-2,4-cyclohexadiene-1-carboxylate synthase
      K08680 menH; 2-succinyl-6-hydroxy-2,4-cyclohexadiene-1-carboxylate synthase [EC:4.2.99.20]
      K14759 PHYLLO; isochorismate synthase / 2-succinyl-5-enolpyruvyl-6-hydroxy-3-cyclohexene-1-carboxylate synthase / 2-succinyl-6-hydroxy-2,4-cyclohexadiene-1-carboxylate synthase / o-succinylbenzoate synthase [EC:5.4.4.2 2.2.1.9 4.2.99.20 4.2.1.113]
    4.2.99.21 isochorismate lyase
      K04781 mbtI, irp9, ybtS; salicylate synthetase [EC:5.4.4.2 4.2.99.21]
      K04782 pchB; isochorismate pyruvate lyase [EC:4.2.99.21]
    4.2.99.22 tuliposide A-converting enzyme
      K20506 TCEA; tuliposide A-converting enzyme [EC:4.2.99.22]
    4.2.99.23 tuliposide B-converting enzyme
      K20507 TCEB; tuliposide B-converting enzyme [EC:4.2.99.23]
    4.2.99.24 thebaine synthase
      K01742 THS; thebaine synthase [EC:4.2.99.24]
    4.2.99.25 unsaturated pyranuronate lyase
      K26933 kdgF; unsaturated pyranuronate lyase [EC:4.2.99.25]
4.3 Carbon-nitrogen lyases
  4.3.1 Ammonia-lyases
    4.3.1.1 aspartate ammonia-lyase
      K01744 aspA; aspartate ammonia-lyase [EC:4.3.1.1]
    4.3.1.2 methylaspartate ammonia-lyase
      K04835 mal; methylaspartate ammonia-lyase [EC:4.3.1.2]
    4.3.1.3 histidine ammonia-lyase
      K01745 hutH, HAL; histidine ammonia-lyase [EC:4.3.1.3]
    4.3.1.4 formimidoyltetrahydrofolate cyclodeaminase
      K01746 E4.3.1.4; formiminotetrahydrofolate cyclodeaminase [EC:4.3.1.4]
      K13990 FTCD; glutamate formiminotransferase / formiminotetrahydrofolate cyclodeaminase [EC:2.1.2.5 4.3.1.4]
    4.3.1.6 beta-alanyl-CoA ammonia-lyase
    4.3.1.7 ethanolamine ammonia-lyase
      K03735 eutB; ethanolamine ammonia-lyase large subunit [EC:4.3.1.7]
      K03736 eutC; ethanolamine ammonia-lyase small subunit [EC:4.3.1.7]
    4.3.1.9 glucosaminate ammonia-lyase
      K22345 E4.3.1.9; glucosaminate ammonia-lyase [EC:4.3.1.9]
    4.3.1.10 serine-sulfate ammonia-lyase
    4.3.1.12 ornithine cyclodeaminase
      K01750 ocd; ornithine cyclodeaminase [EC:4.3.1.12]
      K27542 argZ; arginine dihydrolase / ornithine cyclodeaminase [EC:3.5.3.27 4.3.1.12]
      K28013 E4.3.1.12; ornithine cyclodeaminase [EC:4.3.1.12]
    4.3.1.13 carbamoyl-serine ammonia-lyase
    4.3.1.14 3-aminobutyryl-CoA ammonia-lyase
      K18014 kal; 3-aminobutyryl-CoA ammonia-lyase [EC:4.3.1.14]
    4.3.1.15 diaminopropionate ammonia-lyase
      K01751 E4.3.1.15; diaminopropionate ammonia-lyase [EC:4.3.1.15]
    4.3.1.16 threo-3-hydroxy-L-aspartate ammonia-lyase
      K22589 thadh; threo-3-hydroxy-L-aspartate ammonia-lyase [EC:4.3.1.16]
    4.3.1.17 L-serine ammonia-lyase
      K01752 E4.3.1.17, sdaA, sdaB, tdcG; L-serine dehydratase [EC:4.3.1.17]
      K17989 SDS, SDH, CHA1; L-serine/L-threonine ammonia-lyase [EC:4.3.1.17 4.3.1.19]
    4.3.1.18 D-serine ammonia-lyase
      K01753 dsdA; D-serine dehydratase [EC:4.3.1.18]
      K20498 DSD1; D-serine ammonia-lyase [EC:4.3.1.18]
    4.3.1.19 threonine ammonia-lyase
      K01754 E4.3.1.19, ilvA, tdcB; threonine dehydratase [EC:4.3.1.19]
      K17989 SDS, SDH, CHA1; L-serine/L-threonine ammonia-lyase [EC:4.3.1.17 4.3.1.19]
    4.3.1.20 erythro-3-hydroxy-L-aspartate ammonia-lyase
    4.3.1.22 3,4-dihydroxyphenylalanine reductive deaminase
    4.3.1.23 tyrosine ammonia-lyase
      K10774 E4.3.1.23; tyrosine ammonia-lyase [EC:4.3.1.23]
    4.3.1.24 phenylalanine ammonia-lyase
      K10775 PAL; phenylalanine ammonia-lyase [EC:4.3.1.24]
    4.3.1.25 phenylalanine/tyrosine ammonia-lyase
      K13064 PTAL; phenylalanine/tyrosine ammonia-lyase [EC:4.3.1.25]
    4.3.1.27 threo-3-hydroxy-D-aspartate ammonia-lyase
      K20757 dthadh; threo-3-hydroxy-D-aspartate ammonia-lyase [EC:4.3.1.27]
    4.3.1.28 L-lysine cyclodeaminase
      K20500 rapL; L-lysine cyclodeaminase [EC:4.3.1.28]
    4.3.1.29 D-glucosaminate-6-phosphate ammonia-lyase
      K17468 dgaE; D-glucosaminate-6-phosphate ammonia-lyase [EC:4.3.1.29]
    4.3.1.30 dTDP-4-amino-4,6-dideoxy-D-glucose ammonia-lyase
      K13309 desII, eryCV; dTDP-4-amino-4,6-dideoxy-D-glucose ammonia-lyase [EC:4.3.1.30]
    4.3.1.31 L-tryptophan ammonia lyase
    4.3.1.32 7,8-didemethyl-8-hydroxy-5-deazariboflavin synthase
      K11779 fbiC; FO synthase [EC:2.5.1.147 4.3.1.32]
      K11780 cofG; 7,8-didemethyl-8-hydroxy-5-deazariboflavin synthase [EC:4.3.1.32]
    4.3.1.33 (R)-1-hydroxy-2-aminoethylphosphonate ammonia-lyase
      K26913 pbfA; (R)-1-hydroxy-2-aminoethylphosphonate ammonia-lyase [EC:4.3.1.33]
  4.3.2 Amidine-lyases
    4.3.2.1 argininosuccinate lyase
      K01755 argH, ASL; argininosuccinate lyase [EC:4.3.2.1]
      K14681 argHA; argininosuccinate lyase / amino-acid N-acetyltransferase [EC:4.3.2.1 2.3.1.1]
    4.3.2.2 adenylosuccinate lyase
      K01756 purB, ADSL; adenylosuccinate lyase [EC:4.3.2.2]
    4.3.2.3 ureidoglycolate lyase
      K01483 allA; ureidoglycolate lyase [EC:4.3.2.3]
    4.3.2.4 purine imidazole-ring cyclase
    4.3.2.5 peptidylamidoglycolate lyase
      K18200 PAL; peptidylamidoglycolate lyase [EC:4.3.2.5]
      K24006 PAM; peptidylglycine monooxygenase / peptidylamidoglycolate lyase [EC:1.14.17.3 4.3.2.5]
    4.3.2.6 gamma-L-glutamyl-butirosin B gamma-glutamyl cyclotransferase
      K13564 btrG; gamma-L-glutamyl-butirosin B gamma-L-glutamyl cyclotransferase [EC:4.3.2.6]
    4.3.2.7 glutathione-specific gamma-glutamylcyclotransferase
      K07232 CHAC, chaC; glutathione-specific gamma-glutamylcyclotransferase [EC:4.3.2.7]
    4.3.2.8 gamma-glutamylamine cyclotransferase
      K19761 GGACT; gamma-glutamylamine cyclotransferase [EC:4.3.2.8]
    4.3.2.9 gamma-glutamylcyclotransferase
      K00682 GGCT; gamma-glutamylcyclotransferase [EC:4.3.2.9]
      K22596 GGCT; gamma-glutamylcyclotransferase, plant [EC:4.3.2.9]
    4.3.2.10 imidazole glycerol-phosphate synthase
      K01663 HIS7; imidazole glycerol-phosphate synthase [EC:4.3.2.10]
      K02500 hisF; imidazole glycerol-phosphate synthase subunit HisF [EC:4.3.2.10]
      K02501 hisH; imidazole glycerol-phosphate synthase subunit HisH [EC:4.3.2.10]
    4.3.2.11 (3R)-3-[(carboxylmethyl)amino]fatty acid synthase
      K26055 scoD, mmaD; (3R)-3-[(carboxylmethyl)amino]fatty acid synthase [EC:4.3.2.11]
  4.3.3 Amine-lyases
    4.3.3.1 3-ketovalidoxylamine C-N-lyase
    4.3.3.5 4'-demethylrebeccamycin synthase
      K19888 rebG; 4'-demethylrebeccamycin synthase [EC:4.3.3.5]
    4.3.3.6 pyridoxal 5'-phosphate synthase (glutamine hydrolysing)
      K06215 pdxS, pdx1; pyridoxal 5'-phosphate synthase pdxS subunit [EC:4.3.3.6]
      K08681 pdxT, pdx2; pyridoxal 5'-phosphate synthase pdxT subunit [EC:4.3.3.6]
    4.3.3.7 4-hydroxy-tetrahydrodipicolinate synthase
      K01714 dapA; 4-hydroxy-tetrahydrodipicolinate synthase [EC:4.3.3.7]
    4.3.3.8 mimosinase
      K08079 K08079; mimosinase [EC:4.3.3.8]
      K26364 K26364; mimosinase [EC:4.3.3.8]
    4.3.3.9 indigoidine synthase
      K27871 bpsA, indC; indigoidine synthase [EC:4.3.3.9]
  4.3.99 Other carbon-nitrogen lyases
    4.3.99.3 7-carboxy-7-deazaguanine synthase
      K10026 queE; 7-carboxy-7-deazaguanine synthase [EC:4.3.99.3]
    4.3.99.4 choline trimethylamine-lyase
      K20038 cutC; choline trimethylamine-lyase [EC:4.3.99.4]
    4.3.99.5 nitrosuccinate lyase
      K25597 creD; nitrosuccinate lyase [EC:4.3.99.5]
    4.3.99.6 2'-cyclic-ADP-D-ribose synthase
    4.3.99.7 3'-cyclic-ADP-D-ribose synthase
4.4 Carbon-sulfur lyases
  4.4.1 Carbon-sulfur lyases (only sub-subclass identified to date)
    4.4.1.1 cystathionine gamma-lyase
      K01758 CTH; cystathionine gamma-lyase [EC:4.4.1.1]
